Inpp4b, inositol polyphosphate-4-phosphatase, type II (Mus musculus)
============================================================

Lipid-related gene in the LIPID MAPS Proteome Database (LMP003111). Gene ID 234515. UniProt Q3URI3, Q6P1Y8.

Synonyms: E130107I17Rik
Map Location: 8 C2 8 39.02 cM
Catalytic Activity: 1-phosphatidyl-myo-inositol 3,4-bisphosphate + H(2)O = 1-phosphatidyl-1D-myo-inositol 3-phosphate + phosphate.
Enzyme Regulation: Strongly inhibited by inositol hexakisphosphate. {ECO:0000250}.
Function: Catalyzes the hydrolysis of the 4-position phosphate of phosphatidylinositol 3,4-bisphosphate, inositol 1,3,4- trisphosphate and inositol 1,4-bisphosphate. {ECO:0000250}.
Pathway: Signal transduction; phosphatidylinositol signaling pathway.
Similarity: Belongs to the inositol 3,4-bisphosphate 4-phosphatase family. {ECO:0000305}.
Similarity: Contains 1 C2 domain. {ECO:0000305}.
KEGG pathways: Inositol phosphate metabolism; Inositol phosphate metabolism, Ins(1,3,4,5)P4 => Ins(1,3,4)P3 => myo-inositol; Metabolic pathways; Phosphatidylinositol signaling system
BioCyc pathways: metabolism
Reactome pathways: Inositol phosphate metabolism; Metabolism; Metabolism of lipids and lipoproteins; Phospholipid metabolism; PI Metabolism; Synthesis of IP2, IP, and Ins in the cytosol; Synthesis of PIPs at the early endosome membrane; Synthesis of PIPs at the plasma membrane
GO function: lipid binding (IDA); phosphatidylinositol-3,4-bisphosphate 4-phosphatase activity (IEA); phosphatidylinositol-4,5-bisphosphate 4-phosphatase activity (IEA); phosphatidylinositol bisphosphate phosphatase activity (IDA); phosphatidylinositol trisphosphate phosphatase activity (IDA)
GO process: cellular calcium ion homeostasis (IGI); dephosphorylation (IDA); negative regulation of osteoclast differentiation (IMP); regulation of bone remodeling (IMP); regulation of nucleocytoplasmic transport (IMP); regulation of protein kinase B signaling (IMP)
GO component: cytoplasm (IDA); Golgi apparatus (IDA)
Domains: C2 domain